P2RY11 (purinergic receptor P2Y, G-protein coupled, 11)
Signalling relations curated in SPIKE. Organism: Homo sapiens.

- Member of: Rhodopsin-delta (family)